Caption: Schematic diagram of the mechanism of HMON-loaded FTCD nanoparticles in hepatocellular carcinoma, by activating mitochondrial apoptosis signaling pathway. Reprinted with permission from Ref. []. Copyright 2022 Elsevier Ltd.
Paper: Mesoporous Nanoparticles for Diagnosis and Treatment of Liver Cancer in the Era of Precise Medicine. Han Wu, et al. Pharmaceutics. 2022 Sep;14(9):1760. PMC9500788, F5
Pathway figure: Mesoporous Nanoparticles for Diagnosis and Treatment of Liver Cancer in the Era of Precise Medicine
